PDPR: pathway-derived functional interactions
Reactome functional interaction network. Organism: Homo sapiens.

- PDPR acts on [catalysis] DLAT, DLD, PDHA1, PDHA2, PDHB, PDHX.
- PDPR is functionally linked, without direction, to [same complex] PDP1, PDP2.